Enzyme: 23S rRNA (guanosine2251-2'-O)-methyltransferase
EC 2.1.1.185
Class: Transferases > Transferring one-carbon groups > Methyltransferases
Systematic name: S-adenosyl-L-methionine:23S rRNA (guanosine2251-2'-O-)-methyltransferase
Also called: rlmB (gene name); yifH (gene name)

[Reaction]
* S-adenosyl-L-methionine + guanosine2251 in 23S rRNA = S-adenosyl-L-homocysteine + 2'-O-methylguanosine2251 in 23S rRNA

[Substrates]
* S-adenosyl-L-methionine; guanosine2251 in 23S rRNA

[Products]
* S-adenosyl-L-homocysteine; 2'-O-methylguanosine2251 in 23S rRNA

[Comment]
* The enzyme catalyses the methylation of guanosine2251, a modification conserved in the peptidyltransferase domain of 23S rRNA.

[Orthologs]
* 23S rRNA (guanosine2251-2'-O)-methyltransferase (rlmB, K03218): E. coli rlmB

[History]
* EC 2.1.1.185 created 2010

[References]
* Lovgren JM and Wikstrom PM. The rlmB gene is essential for formation of Gm2251 in 23S rRNA but not for ribosome maturation in Escherichia coli. J Bacteriol 183:6957-60 (2001) PMID:11698387
* Michel G et al. The structure of the RlmB 23S rRNA methyltransferase reveals a new methyltransferase fold with a unique knot. Structure 10:1303-15 (2002) PMID:12377117
